tocotrienol, delta
Mus musculus, Comparative Toxicogenomics Database, MeSH C082097

Tocotrienol, delta results in increased expression of mRNA:
- Abcc1, Actl6b, Atp2a2, Ccnd2, Cd40, Cd69, Il1a, Il1b, Il1rn, Il6, Phka2, Ptbp2, Rasgrp1, Traf1 (PMID 22185406)

Tocotrienol, delta results in decreased expression of mRNA:
- Abcd2, Ccl8, Cox7b2, Gimap1, Icam1, Ifngr1, Il12b, Psmb2, Rasgrp3, Socs3, Tnf, Tnp1, Ube2d2a, Vcam1 (PMID 22185406)

Interactions in context:
- tocotrienol, delta inhibits the reaction [Lipopolysaccharides results in increased expression of ABCC1 mRNA] (PMID 22185406)
- tocotrienol, delta promotes the reaction [Lipopolysaccharides results in increased expression of ATP2A2 mRNA] (PMID 22185406)
- tocotrienol, delta inhibits the reaction [Lipopolysaccharides results in increased expression of CCL8 mRNA] (PMID 22185406)
- tocotrienol, delta inhibits the reaction [Lipopolysaccharides results in increased expression of CCND2 mRNA] (PMID 22185406)
- tocotrienol, delta inhibits the reaction [Lipopolysaccharides results in increased expression of CD40 mRNA] (PMID 22185406)
- tocotrienol, delta inhibits the reaction [Lipopolysaccharides results in increased expression of CD69 mRNA] (PMID 22185406)
- tocotrienol, delta inhibits the reaction [Lipopolysaccharides results in decreased expression of COX7B2 mRNA] (PMID 22185406)
- tocotrienol, delta promotes the reaction [Lipopolysaccharides results in decreased expression of GIMAP1 mRNA] (PMID 22185406)
- tocotrienol, delta inhibits the reaction [Lipopolysaccharides results in increased expression of ICAM1 mRNA] (PMID 22185406)
- tocotrienol, delta inhibits the reaction [[IFNB1 protein co-treated with Lipopolysaccharides] results in increased abundance of Nitric Oxide] (PMID 22185406)
- tocotrienol, delta inhibits the reaction [[IFNG protein co-treated with Lipopolysaccharides] results in increased abundance of Nitric Oxide] (PMID 22185406)
- tocotrienol, delta inhibits the reaction [Lipopolysaccharides results in decreased expression of IFNGR1 mRNA] (PMID 22185406)
- tocotrienol, delta inhibits the reaction [Lipopolysaccharides results in increased expression of IL12B mRNA] (PMID 22185406)
- tocotrienol, delta inhibits the reaction [Lipopolysaccharides results in increased expression of IL1B mRNA] (PMID 22185406)
- tocotrienol, delta promotes the reaction [Lipopolysaccharides results in increased expression of IL1RN mRNA] (PMID 22185406)
- tocotrienol, delta inhibits the reaction [Lipopolysaccharides results in increased expression of IL6 mRNA] (PMID 22185406)
- Lipopolysaccharides inhibits the reaction [tocotrienol, delta results in increased expression of NOS2] (PMID 21356098)
- tocotrienol, delta inhibits the reaction [Lipopolysaccharides results in increased expression of NOS2 mRNA] (PMID 22185406)
- tocotrienol, delta inhibits the reaction [Lipopolysaccharides results in decreased expression of PHKA2 mRNA] (PMID 22185406)
- tocotrienol, delta inhibits the reaction [Lipopolysaccharides results in decreased expression of PTBP2 mRNA] (PMID 22185406)
- tocotrienol, delta inhibits the reaction [Lipopolysaccharides results in increased expression of RASGRP1 mRNA] (PMID 22185406)
- tocotrienol, delta inhibits the reaction [Lipopolysaccharides results in decreased expression of RASGRP3 mRNA] (PMID 22185406)
- tocotrienol, delta inhibits the reaction [Lipopolysaccharides results in increased expression of SOCS3 mRNA] (PMID 22185406)
- Lipopolysaccharides inhibits the reaction [tocotrienol, delta results in increased expression of TNF] (PMID 21356098)
- tocotrienol, delta inhibits the reaction [Lipopolysaccharides results in increased expression of TNF mRNA] (PMID 22185406)
- tocotrienol, delta inhibits the reaction [Lipopolysaccharides results in increased secretion of TNF protein] (PMID 22185406)
- tocotrienol, delta inhibits the reaction [Lipopolysaccharides results in decreased expression of TNP1 mRNA] (PMID 22185406)
- tocotrienol, delta inhibits the reaction [Lipopolysaccharides results in increased expression of TRAF1 mRNA] (PMID 22185406)
- tocotrienol, delta inhibits the reaction [Lipopolysaccharides results in decreased expression of UBE2D2A mRNA] (PMID 22185406)
- tocotrienol, delta inhibits the reaction [Lipopolysaccharides results in increased expression of VCAM1 mRNA] (PMID 22185406)

Effects on cell and tissue processes:
- tocotrienol, delta results in increased negative regulation of cell population proliferation, in Melanocytes, Cell Line, Tumor (PMID 9164984)
- tocotrienol, delta inhibits the reaction [Lipopolysaccharides results in increased nitric oxide biosynthetic process], in RAW 264.7 Cells (PMID 22185406)
- tocotrienol, delta inhibits the reaction [Lipopolysaccharides results in increased nitric oxide biosynthetic process], in Peritoneum, Macrophages (PMID 22185406)
- [tocotrienol, delta affects response to gamma radiation] which results in increased platelet morphogenesis, in Bone Marrow (PMID 22674714)
- tocotrienol, delta results in increased platelet morphogenesis, in Bone Marrow (PMID 22674714)
- [tocotrienol, delta affects response to gamma radiation] which results in decreased positive regulation of apoptotic process, in Bone Marrow (PMID 22674714)
- [tocotrienol, delta affects response to gamma radiation] which results in increased positive regulation of autophagy, in Bone Marrow (PMID 22674714)
- [tocotrienol, delta affects response to gamma radiation] which results in increased positive regulation of erythrocyte differentiation, in Bone Marrow (PMID 22674714)
- [tocotrienol, delta affects response to gamma radiation] which results in increased positive regulation of lymphocyte differentiation, in Bone Marrow (PMID 22674714)
- tocotrienol, delta results in increased positive regulation of lymphocyte differentiation, in Bone Marrow (PMID 22674714)
- [tocotrienol, delta affects response to gamma radiation] which results in increased positive regulation of monocyte differentiation, in Bone Marrow (PMID 22674714)
- [tocotrienol, delta affects response to gamma radiation] which results in increased positive regulation of neutrophil differentiation, in Bone Marrow (PMID 22674714)
- tocotrienol, delta results in increased positive regulation of neutrophil differentiation, in Bone Marrow (PMID 22674714)
- tocotrienol, delta affects response to gamma radiation, in Bone Marrow (PMID 22674714)
- [tocotrienol, delta affects response to gamma radiation] which results in decreased cleavage of CASP3 protein, in Bone Marrow (PMID 22674714)
- [tocotrienol, delta affects response to gamma radiation] which results in decreased cleavage of CASP7 protein, in Bone Marrow (PMID 22674714)
- [tocotrienol, delta affects response to gamma radiation] which results in decreased cleavage of CASP8 protein, in Bone Marrow (PMID 22674714)
- [tocotrienol, delta affects response to gamma radiation] which results in increased expression of BECN1 protein, in Bone Marrow (PMID 22674714)
- [tocotrienol, delta affects response to gamma radiation] which results in increased expression of CASP9 protein, in Bone Marrow (PMID 22674714)
